Relations of Homo sapiens CRACDL in Comparative Toxicogenomics Database, through Pathway Commons
Gene-to-gene relations here were derived automatically, often by joining two papers through a shared chemical. They need not mean that one gene acts on the other.

CRACDL has its expression controlled by TGFB1 [PMID 30165855].
CRACDL is affected by 17beta-estradiol [PMID 30165855, 31614463]; 2-palmitoylglycerol [PMID 37199045]; Arsenic [PMID 32525701]; Delta(9)-tetrahydrocannabinol [PMID 29691375]; N(alpha)-methyl-L-tryptophan [PMID 31054353]; S-(1,2-dichlorovinyl)-L-cysteine [PMID 35811015]; aflatoxin B1 [PMID 21641981, 27153756, 30157460]; benzo[a]pyrene [PMID 27901495, 30157460, 32234424]; beta-naphthoflavone [PMID 32858204]; cisplatin [PMID 27392435]; iron dichloride [PMID 35984750]; lipopolysaccharide [PMID 35811015]; paracetamol [PMID 22230336, 29067470, 33387578]; sodium arsenite [PMID 34032870]; sulforaphane [PMID 31838189]; valproic acid [PMID 29154799].